A biochemical reaction

[Equation]
Pentalen-13-ol + 2 Reduced ferredoxin + 2 H+ + Oxygen <=> Pentalen-13-al + 2 Oxidized ferredoxin + 2 H2O

[Compounds]
H2O (C00001, H2O)
Oxygen (C00007, O2)
H+ (C00080, H)
Reduced ferredoxin (C00138)
Oxidized ferredoxin (C00139)
Pentalen-13-ol (C19938, C15H24O)
Pentalen-13-al (C19939, C15H22O)

[Substrate-product pairs]
Pentalen-13-ol / Pentalen-13-al (RC01033)

This reaction is pentalen-13-ol,reduced ferredoxin:oxygen 13-oxidoreductase.
KEGG reaction R09813

[Enzymes]
pentalenene oxygenase (EC 1.14.15.32)
Transferred to 1.14.15.32 (EC 1.14.13.133)

[Comment]
the second step of two-step reaction (see R09814, R09812+R09813)

[Cross-references]
RHEA: 31710
